Nitric Oxide Donors
Ovis aries, Comparative Toxicogenomics Database, MeSH D020030

Interactions in context:
- MT1 protein results in decreased susceptibility to Nitric Oxide Donors (PMID 16723513)
